# Protein phosphatases, Mg2+/Mn2+ dependent
Organism: Homo sapiens
Source: HGNC, mainclass

Members (18):
1. ILKAP, PDP1, PDP2, PHLPP1, PHLPP2, PPM1A, PPM1B, PPM1D, PPM1E, PPM1F, PPM1G, PPM1H, PPM1J, PPM1K, PPM1L, PPM1M, PPM1N, PPTC7